Phosphatidylethanolamine biosynthesis in Cereibacter sphaeroides (strain ATCC 17025 / ATH 2.4.3) (Rhodobacter sphaeroides)

Class: Phospholipid metabolism

Sub-pathway: phosphatidylethanolamine from CDP-diacylglycerol
Step 2 of 2: Phosphatidylserine decarboxylase proenzyme, gene psd (Rsph17025_2438), UniProt A4WVB2, EC 4.1.1.65
  a 1,2-diacyl-sn-glycero-3-phospho-L-serine + H(+) = a 1,2-diacyl-sn-glycero-3-phosphoethanolamine + CO2 [RHEA:20828]
  Cofactors: pyruvate
  Location: Cell membrane; Peripheral membrane protein
  Evidence for the pathway: by sequence model
